H19 (MGI:MGI:95891)
Organism: Mus musculus
Type: Gene Ontology causal activity model

Annotated activities:
- H19 acts causally upstream of or within negative regulation of multicellular organism growth [mutant phenotype: PMID 19762426]
- H19 acts causally upstream of or within negative regulation of gene expression [direct assay: PMID 19762426]
- H19 acts causally upstream of or within regulation of multicellular organism growth [genetic interaction: PMID 9203585]
- H19 acts causally upstream of or within negative regulation of cell population proliferation [genetic interaction: PMID 18719115]
- H19 acts causally upstream of or within genomic imprinting [mutant phenotype: PMID 9294195]
- H19 acts causally upstream of or within regulation of gene expression [direct assay: PMID 9502736]
Other statements:
- H19 (located in cytoplasm) [sequence alignment: PMID 1688465]
- H19 (part of not obsolete polysome) [sequence alignment: PMID 1688465]